Mir322 (MGI:MGI:3619333)
GO-CAM causal activity model. Organism: Mus musculus.

Annotated activities:
- Mir322 acts causally upstream of or within sensory perception of sound [PMID 23646144]
- Mir322 acts causally upstream of or within cellular response to leukemia inhibitory factor [PMID 20439489]
Other statements:
- Mir322 (located in nucleus) [PMID 22863743]
- Mir322 (part of RISC complex) [PMID 23185045]